VPS17 (SGD:S000005658)
Organism: Saccharomyces cerevisiae S288C
Type: Gene Ontology causal activity model

Annotated activities:
- VPS17 acts in retrograde transport, endosome to Golgi [physical interaction: PMID 9700157]
- VPS17 has phosphatidylinositol-3-phosphate binding [direct assay: PMID 11557775]
Other statements:
- VPS17 (contributes to protein-membrane adaptor activity) [mutant phenotype: PMID 12181349]
- VPS17 (located in endosome) [physical interaction: PMID 9700157]
- VPS17 (part of retromer complex) [mutant phenotype: PMID 9700157]
- VPS17 (part of retromer complex) [physical interaction: PMID 9700157]
- VPS17 (part of retromer, tubulation complex) [physical interaction: PMID 9700157]